long-chain fatty acid adenylase/transferase FadD23
KEGG ortholog K12425
Symbol: fadD23
EC: 6.2.1.57

[Functional classification]
- KEGG Orthology (KO) > Brite Hierarchies > Protein families: metabolism > Lipid biosynthesis proteins
- Enzymes > 6. Ligases > 6.2  Forming carbon-sulfur bonds > 6.2.1  Acid-thiol ligases > 6.2.1.57  long-chain fatty acid adenylase/transferase FadD23
- Lipid biosynthesis proteins > Acyl-CoA synthetase > Long/very long chain acyl-CoA synthetase

[Genes in model organisms]
- Mycobacterium tuberculosis H37Rv: fadD23

[Cross-references]
- COG: COG0318

[References]
- Lynett J and Stokes RW. Selection of transposon mutants of Mycobacterium tuberculosis with increased macrophage infectivity identifies fadD23 to be involved in sulfolipid production  and association with macrophages. Microbiology 153:3133-40 (2007) doi:10.1099/mic.0.2007/007864-0
